A drug

Efficacy
Pulmonary surfactant, Respiratory stimulant

The drug described above: Calfactant (USAN)
KEGG drug D03317
Also called: Infasurf (TN)

Products
INFASURF (ONY Biotech)

Comment
Prevention and treatment of neonatal respiratory distress syndrome
Pulmonary surfactant
Product: D03317<US>

Cross-references
CAS: 183325-78-2
PubChem: 17397467
